ripoptosome (RIPK cytosolic complex)
Signalling relations curated in SPIKE. Organism: Homo sapiens.
TNF independent cytosolic complex induced by genotoxic stress (which leads to downregulation of cIAPs) in cancer cells, can induce apoptosis (via activation of caspase 8) in the absence of cFLIP (CFLAR), or necroptosis in the presence of cFLIP.  Also forms spontaneously in absence of cIAP1,2.  Can be recruited to other platforms, such as TRIF/TLR3 in response to DS RNA.

- Complex with members: RIPK1, CFLAR, FADD, CASP8, CASP10